Reaction: N-Cyclopropylammelide + H2O <=> Cyanuric acid + Cyclopropylamine
KEGG reaction R06972

Equation
N-Cyclopropylammelide + H2O <=> Cyanuric acid + Cyclopropylamine

Compounds
  H2O (C00001, H2O)
  Cyanuric acid (C06554, C3H3N3O3)
  N-Cyclopropylammelide (C14149, C6H8N4O2)
  Cyclopropylamine (C14150, C3H7N)

Substrate-product pairs
  Cyanuric acid / N-Cyclopropylammelide (RC01422)
  N-Cyclopropylammelide / Cyclopropylamine (RC01703)

Pathways
  Atrazine degradation (map00791)
  Microbial metabolism in diverse environments (map01120)

Enzymes
  (EC 3.5.4.-)

Comment
  N-cyclopropylammelide alkylamino hydrolase
